Organism: Homo sapiens
Source: CORUM
Cell line: MCF-7 cells
Purification: coimmunoprecipitation
Reference: PMID 17072303

Subunits (2):
- TCF7L2 (transcription factor 7 like 2): Transcription factor 7-like 2
- CTNNB1 (catenin beta 1): Catenin beta-1

Complex: TFC4-CTNNB1 complex
As a consequence of engaging the canonical Wnt pathway, a beta-catenin-T-cell factor (TCF) transcriptional complex is generated, which has been postulated to trigger the epithelial-mesenchymal transition (EMT) that characterizes the tissue-invasive phenotype of breast cancer.
Functions: DNA-templated transcription; Wnt signaling pathway
